β-1,4-D-mannosyl-N-acetyl-D-glucosamine degradation (MetaCyc pathway)

3 reactions in ModelSEED biochemistry, ordered through shared intermediates.

1. D-mannose-6-phosphate <=> D-Mannose1-phosphate
  D-mannose 6-phosphate 1,6-phosphomutase, rxn01329; EC 5.4.2.8; dG'0 1.3 +/- 0.9 kcal/mol (openTECR)
2. Phosphate + 4-O-beta-D-mannopyranosyl-N-acetyl-D-glucosamine <=> N-Acetyl-D-glucosamine + D-Mannose1-phosphate
  unnamed reaction, rxn46890; EC 2.4.1.320
3. D-mannose-6-phosphate <=> beta-D-Fructose 6-phosphate
  D-mannose-6-phosphate aldose-ketose-isomerase, rxn15270; EC 5.3.1.8; dG'0 0.7 +/- 0.3 kcal/mol (openTECR)

Classes: Carbohydrate Degradation; Degradation/Utilization/Assimilation

Contains: D-mannose degradation; mannitol biosynthesis